# SUMO-activating enzyme subunit 2 (gene UBA2, UniProt Q9UBT2, HMDBP09256, locus 19q12); also called Anthracycline-associated resistance ARX, Ubiquitin-like 1-activating enzyme E1B

Organism: Homo sapiens
Type: enzyme
EC: 2.3.2.-
Location: Nucleus
General function: Involved in catalytic activity
Specific function: The heterodimer acts as a E1 ligase for SUMO1, SUMO2, SUMO3, and probably SUMO4. It mediates ATP-dependent activation of SUMO proteins followed by formation of a thioester bond between a SUMO protein and a conserved active site cysteine residue on UBA2/SAE2
Domains: ThiF (PF00899), UBA_e1_thiolCys (PF10585), UBACT (PF02134)

## Associated metabolites
Adenosine monophosphate; Pyrophosphate; Adenosine triphosphate; Phosphate

## Gene Ontology
Function: small protein activating enzyme activity; binding; catalytic activity; nucleoside binding; purine nucleoside binding; adenyl nucleotide binding; adenyl ribonucleotide binding; atp binding
Process: protein modification process; metabolic process; macromolecule modification; macromolecule metabolic process

## References
PMID 15489334, PMID 19608861, PMID 18669648, PMID 19413330, PMID 11230166, PMID 11451954, PMID 16620772, PMID 9853615, PMID 9920803, PMID 10217437, PMID 10187858, PMID 11481243, PMID 19443651, PMID 15660128, PMID 17643372, PMID 20164921